PRPS2 (Homo sapiens): relations recorded in Comparative Toxicogenomics Database
This database curates links between chemicals and genes. Its gene-to-gene pairs are inferred by rule, often only because both genes are linked to the same chemical, so the cited papers may not show a direct effect.

PRPS2 has its expression controlled by NOG [PMID 27188386].
PRPS2 has its state changed by ABCC1 [PMID 12018890, 23052202, 26598702]; AQP7 [PMID 11972053, 32406909]; AQP9 [PMID 11972053, 15336539, 16968895, 19100828, 19341753, 23563754 and 3 more]; AS3MT [PMID 28537708, 32406909]; CSF3 [PMID 22940758, 26598702]; CTSL [PMID 23968587, 32406909]; GSTO1 [PMID 16930657, 32406909]; PNP [PMID 12928150, 19248796, 32406909]; SLC2A1 [PMID 17064664, 26598702]; SLCO1B1 [PMID 16479312, 32406909].
PRPS2 is affected by 17beta-hydroxy-17-methylestra-4,9,11-trien-3-one [PMID 17152098]; 2-methylcholine [PMID 21179406]; 4,4'-sulfonyldiphenol [PMID 31121516]; 5-fluorouracil [PMID 16510598]; Arsenic Trioxide [PMID 25419056, 26598702]; Delta(9)-tetrahydrocannabinol [PMID 29691375]; N(alpha)-methyl-L-tryptophan [PMID 31054353]; Resveratrol [PMID 19167446]; acrolein [PMID 32699268]; aflatoxin B1 [PMID 27153756]; all-trans-retinoic acid [PMID 33167477]; alpha-pinene [PMID 32699268]; aristolochic acid A [PMID 33212167]; arsenite(3-) [PMID 32406909]; benzo[a]pyrene [PMID 27901495]; benzo[a]pyrene diol epoxide I [PMID 19150397, 20018196]; benzo[e]pyrene [PMID 30157460]; cetrorelix [PMID 18160741]; cisplatin [PMID 27392435, 27594783]; cobalt dichloride [PMID 19320972]; copper(II) sulfate [PMID 19549813]; coumestrol [PMID 19167446]; cyclosporin A [PMID 20106945, 25562108]; dorsomorphin [PMID 27188386]; ivermectin [PMID 32959892].
PRPS2 is affected by kojic acid [PMID 16595896]; methapyrilene [PMID 30157460]; microcystin RR [PMID 19111056]; nickel sulfate [PMID 22714537]; ozone [PMID 32699268]; phenylmercury acetate [PMID 26272509, 27188386]; potassium chromate [PMID 22714537]; sodium arsenite [PMID 16322246, 22714537]; sodium dodecyl sulfate [PMID 21469165]; tanespimycin [PMID 31370342]; temozolomide [PMID 31758290]; testosterone enanthate [PMID 18160741]; valproic acid [PMID 29154799]; volatile organic compound [PMID 32699268].
PRPS2 is in a complex with G3BP1.